MNXR170234: reaction in the MetaNetX namespace

Reaction: 2-(5Z,8Z,11Z,14Z)-eicosatetraenoyl-sn-glycero-3-phosphoethanolamine (MNXM60792) + 2 O2 (MNXM735438) = 2-(prostaglandin G2)-sn-glycero-3-phosphoethanolamine (MNXM745411)
Mass and charge balanced.

The same reaction in each source database:
- Rhea 54204: 2-(5Z,8Z,11Z,14Z)-eicosatetraenoyl-sn-glycero-3-phosphoethanolamine + 2 O2 = 2-(prostaglandin G2)-sn-glycero-3-phosphoethanolamine
